MNXR106727: D-fructose:ubiquinone 5-oxidoreductase

Reaction: D-fructose + a ubiquinone = 5-dehydro-D-fructose + Ubiquinol
Not balanced or not checked.
Compounds:
- D-fructose (MNXM1363862; chebi:37721), C6H12O6, charge 0, SMILES OC[C@H]1OC(O)(CO)[C@@H](O)[C@@H]1O
- a ubiquinone (MNXM731777; chebi:16389), C14H18O4, charge 0, SMILES COC1=C(OC)C(=O)C(CC=C(C)C)=C(C)C1=O
- 5-dehydro-D-fructose (MNXM855; chebi:17011), C6H10O6, charge 0, SMILES O=C(CO)[C@@H](O)[C@H](O)C(=O)CO
- Ubiquinol (MNXM90307; keggC:C00390), C19H28O4, charge 0, SMILES COC1=C(OC)C(O)=C(C/C=C(\C)CCC=C(C)C)C(C)=C1O
EC numbers: 1.1.5.14 (fructose 5-dehydrogenase)

The same reaction in each source database:
- KEGG R00873 (D-fructose:ubiquinone 5-oxidoreductase): D-Fructose + Ubiquinone <=> 5-Dehydro-D-fructose + Ubiquinol
